Caption: Optotherapeutic strategies: several optogenetic implants have already been tested in mice and proved to be functional to treat diabetes as well as erectile dysfunction. a) An implant harboring synthetic mammalian designer cells equipped with blue light–induced melanopsin signals through the protein kinase C (PKC) signaling pathway. Activation of melanopsin results in influx of Ca2+ ions from outside of the cells and release of calcium from the ER. Ultimately, this leads to activation of the phosphatase calcineurin, which dephosphorylates NFAT and triggers expression of insulin from a synthetic NFAT‐responsive promoter. b) To tackle the delicate issue of erectile dysfunction, a blue light–inducible soluble guanylate cyclase (sGC) of bacterial origin was engineered to favor GTP over ATP as a substrate. 1) To evaluate the performance of the system more easily in cell culture, cAMP levels were read out by the cAMP‐responsive CRE pathway. 2) Activation of the enzyme also directly leads to increased cGMP levels, triggering relaxation of smooth muscle cells. To avoid side effects, this system was not used as a cell‐based therapy, but was integrated directly into smooth muscle cells in the endothelium of the corpora cavernosum of rats. c) Two other approaches capitalized on the soluble c‐di‐GMP synthase BphS, which can be directly activated by far‐red light. In one system, c‐di‐GMP activated a chimeric transcription factor based on the bacterial protein BldD that dimerizes and binds to the DNA in a c‐di‐GMP‐dependent manner and is fused to the transactivators VP64 and p65. To avoid overproduction of c‐di‐GMP and overactivation of the system, YhjH was coexpressed; it hydrolyzes c‐di‐GMP to form inactive pGpG. In another study, c‐di‐GMP was used as an inducer of the endogenous STING pathway, which activates the transcription factor interferon regulatory factor 3 (IRF3) through phosphorylation by TANK‐inding kinase 1 (TBK1). Activated IRF3 binds to IRF3‐binding sites on a synthetic promoter and triggers insulin expression.
Paper: Light‐Controlled Mammalian Cells and Their Therapeutic Applications in Synthetic Biology. Maysam Mansouri, et al. Adv Sci (Weinh). 2019 Jan 9;6(1):1800952. PMC6325585, F5
Pathway figure: Optotherapeutic strategies: several optogenetic implants have already been tested in mice and proved to be functional to treat diabetes as well as erectile dysfunction
